CMP-3-deoxy-D-manno-octulosonate biosynthesis in Wigglesworthia glossinidia brevipalpis

Class: Nucleotide-sugar biosynthesis

Sub-pathway: CMP-3-deoxy-D-manno-octulosonate from 3-deoxy-D-manno-octulosonate and CTP
Step 1 of 1: 3-deoxy-manno-octulosonate cytidylyltransferase, gene kdsB (WIGBR2510), UniProt Q8D2V1, EC 2.7.7.38
  3-deoxy-alpha-D-manno-oct-2-ulosonate + CTP = CMP-3-deoxy-beta-D-manno-octulosonate + diphosphate [RHEA:23448]
  Location: Cytoplasm
  Function: Activates KDO (a required 8-carbon sugar) for incorporation into bacterial lipopolysaccharide in Gram-negative bacteria.
  Evidence for the pathway: by sequence model
